Pathway figure: Expression changes of central carbon and energy metabolic pathways
Paper: Investigation of carbon and energy metabolic mechanism of mixotrophy in Chromochloris zofingiensis. Zhao Zhang, et al. Biotechnol Biofuels. 2021;14:36. PMC7863362, F5
Possible Homo sapiens genes, matched automatically to the figure's text: NTT, GAPDH, CS, GPI, GPT

Caption: The expression changes of central carbon and energy metabolic pathways. Red square: up-regulated; blue square: down-regulated. The numbers in the colored square mean log2FCa. For genes with multiple isoforms, the isoform with the highest expression level was selected to represent each gene. Glycolytic pathway: HXT hexose transporter, HK hexokinase, GPI glucosephosphate isomerase, PFK phosphofructokinase, FBA fructose-1,6-bisphosphate aldolase, GAPDH glyceraldehyde phosphate dehydrogenase, PGK phosphoglycerate kinase, PGAM phosphoglyceromutase, ENO enolase, PK pyruvate kinase. Genes in mitochondria: ATPS5 mitochondrial ATP synthase subunit 5, ATPSβ mitochondrial ATP synthase subunit β, PDH pyruvate dehydrogenase, CS citrate synthase, ACO aconitase, IDH isocitrate dehydrogenase, α-KDGH a-ketoglutarate dehydrogenase, SCS succinyl-CoA synthetase, SDH succinate dehydrogenase, FUM fumarase, MDH malate dehydrogenase. Genes in chloroplast: CATPG chloroplast ATP synthase gamma chain, CATPH chloroplast ATP synthase delta chain, FNR ferredoxin-NADP reductase, CPGK chloroplast phosphoglycerate kinase, CGAPDH chloroplast glyceraldehyde phosphate dehydrogenase, TPI triose phosphate isomerase, CFBA chloroplast fructose-1,6-bisphosphate aldolase, FBP fructose-1,6-bisphosphatase, CTKT chloroplast transketolase, SEBP sedoheptulose-1,7-bisphosphatase, CRPI chloroplast ribose 5-phosphate isomerase, PRK phosphoribulokinase. Carbon and energy transporters on chloroplast and mitochondria: CAAC chloroplast ATP/ADP carrier, TPT triose phosphate/phosphate translocator, GPT glucose 6-phosphate/phosphate translocator, NTT nucleotide translocator. Metabolites: G6P glucose-6-phosphate, F6P fructose-6-phosphate, G3P glycerate-3-phosphate, E4P erythrose-4-phosphate, S7P sedoheptulose-7-phosphate, Xu5P xylulose-5-phosphate, Ru5P ribulose-5-phosphate, R5P ribose-5-phosphate, 3PG 3-phosphoglycerate, BPG d-glycerate 1,3-diphosphate, SBP sedoheptulose 1,7-bisphosphate, RuBP ribulose-1,5-bisphosphate
